Organism: Homo sapiens
Category: Drug Action

Compounds and other labels in the diagram:
Solifenacin

Pathway: Solifenacin Drug Metabolism Action Pathway (PW145460)